Pathway: gluconeogenesis
Organism: Methylobacillus flagellatus (strain ATCC 51484 / DSM 6875 / VKM B-1610 / KT)

Class: Carbohydrate biosynthesis

Member: Fructose-1,6-bisphosphatase class 1, gene fbp (Mfla_0586), UniProt Q1H3T1, EC 3.1.3.11
  beta-D-fructose 1,6-bisphosphate + H2O = beta-D-fructose 6-phosphate + phosphate [RHEA:11064]
  Cofactors: Mg(2+)
  Location: Cytoplasm
  Evidence for the pathway: by sequence model
Member: Glucose-6-phosphate isomerase, gene pgi (Mfla_1325), UniProt Q1H1P4, EC 5.3.1.9
  alpha-D-glucose 6-phosphate = beta-D-fructose 6-phosphate [RHEA:11816]
  Location: Cytoplasm
  Evidence for the pathway: by sequence model
Member: Triosephosphate isomerase, gene tpiA (Mfla_2064), UniProt Q1GZK6, EC 5.3.1.1
  D-glyceraldehyde 3-phosphate = dihydroxyacetone phosphate [RHEA:18585]
  Location: Cytoplasm
  Function: Involved in the gluconeogenesis. Catalyzes stereospecifically the conversion of dihydroxyacetone phosphate (DHAP) to D-glyceraldehyde-3-phosphate (G3P).
  Evidence for the pathway: by sequence model
